Class: enzyme

Members:
Aminopeptidase-like 1: NPEPL1 (aminopeptidase like 1)
Leucine aminopeptidase 3: LAP3 (leucine aminopeptidase 3)

Target family: M17: Leucyl aminopeptidase